mannosylglycerate synthase
KEGG ortholog K18818
Symbol: mgs
EC: 2.4.1.269

Reactions catalysed
  GDP-mannose + D-Glycerate <=> GDP + 2-O-(alpha-D-Mannosyl)-D-glycerate (R09666)

Pathways
  Fructose and mannose metabolism (map00051)
  Metabolic pathways (map01100)

Functional classification
  Enzymes > 2. Transferases > 2.4  Glycosyltransferases > 2.4.1  Hexosyltransferases > 2.4.1.269  mannosylglycerate synthase

Cross-references
  CAZy: GT78

References
  Martins LO et al. Biosynthesis of mannosylglycerate in the thermophilic bacterium Rhodothermus marinus. Biochemical and genetic characterization of a mannosylglycerate synthase. J Biol Chem 274:35407-14 (1999) PMID:10585410
